microRNA: hsa-miR-9-5p
Species: Homo sapiens
Database: DIANA-TarBase

Experimentally supported targets (307):
TSHZ1, FOXG1, ENPP1, COX11, SGSM1, NHSL1, ZNF90, SIRAL2, UPF1, MYD88, MEF2D, PALLD, HSPD1, AKAP13, RBM26, PTBP3, ARHGAP5, PTPRC, CPEB3, POLR2B, HINT3, SACS, MXRA7, NSD1, BAG4,
CHD9, SLFN5, POU2F2, XIAP, LARP1, ATG14, SMIM15, ZFHX3, BIRC3, AK4, EVI5, TUBA1C, HEG1, KIFBP, TMEM200A, LRTM3, CCR1, RAI14, KIF5C, CEP85L, AKAP9, RSL1D1, SAR1B, TAX1BP1, TBC1D5,
SLC25A24, APOL6, SLC25A37, TOP2B, SEC24A, HMGA2, SZRD1, ARNT, AGFG1, RP2, RETSAT, RDX, CFLAR, SENP6, GEMIN5, HPS5, CRIM1, IMPDH2, FBXW11, CD2AP, ZNF217, ZRANB1, ATP5PB, PSAP, RELCH,
CLIC4, BCOR, THAP2, PABPC1, OTUD4, PAK2, TBC1D8, CDCA7L, ARL4C, H1-2, TUT7, PHACTR1, FMNL3, PEX1, CMTR2, IRF1, TNRC6C, EPC2, DIP2C, PPP1R18, PCDH18, VEZF1, SLC38A1, MACF1, DLAT,
PARD6B, DICER1, ZC3H11A, FAM234A, KANSL1L, PDE4DIP, PHGDH, SFT2D2, GLCCI1, USP3, EPB41, CCND1, SHANK2, MTHFD2, NOLC1, TAF5L, FNDC3B, TAOK1, LARP4B, CCNI, STRAP, KREMEN1, CHAC1, MKNK2, PARG,
GIT2, MLLT3, GIGYF2, RPL6, TMEM245, DOT1L, ZDHHC7, PANK3, PCBP2, ADAR, PPP1R10, TUFT1, GCH1, CPSF7, TNRC6A, DDHD2, ACIN1, PPP6C, PRUNE1, COIL, NFKB1, TCEA1, UBC, B3GNT2, CFAP36,
TMED4, BTG2, UBL3, COL5A1, PIP5K1B, ATL2, ANKRD17, DDI2, STARD13, RFC1, YTHDF3, FYCO1, PLPPR4, AHNAK, ARFGEF3, CEP95, SMC2, COMMD1, XPOT, COG3, IFRD1, LIPA, JMY, SHC1, ANKRD12,
SFT2D1, TIPARP, MTF2, STMN1, FBN1, MDM2, ADIPOR1, ANKRD52, ZNF407, ZNF746, CELF1, STAM, COL15A1, CHD7, MAP2K7, SCAF11, PARM1, SETX, TBC1D23, UAP1, NCOA4, CCNDBP1, HNRNPUL1, FMN1, MAP4,
ANKRD28, LMNA, REXO2, KPNB1, PLEKHA3, H4C8, ARFGEF2, FBXL4, FAT1, POLR1B, RHOBTB3, NCAPD2, USP9Y, SHOC2, CERS2, KDELR1, EPS15, SRCAP, TLNRD1, ZC3H12C, PTGS2, SLC38A6, PAM, RCAN3, SIN3A,
FAM76A, ACTN1, KDM6B, QARS1, TLN1, HECTD1, MICAL2, TACC1, HNRNPU, HIF1A, ANP32A, TJP2, RALBP1, COL4A2, ANXA6, TMEM41A, MAP1B, GPX8, NUMB, NUCLEOLIN, KBTBD4, PDE3B, GPCPD1, POU2F1, BAZ1B,
ZZZ3, COL1A1, MEGF9, SH3PXD2A, EPAS1, MYOM1, DIP2B, NFAT5, RBM5, FSTL1, FRMD5, WASF2, CSDE1, CHAMP1, TFPI2, TMEM69, TTC3, ONECUT2, TCF20, CTNNAL1, SSH1, ZNF292, GYG1, NUFIP2, MBP,
NUDT19, FRMD6, MRPL34, ZNF329, EDRF1, ZNF229, KDM6A, CNN2, TIMP2, GTF3A, SIPA1L1, KDELR2, CD109, DYNC1H1, LGALS8, BPTF, AP2M1, KIF15, AP1G1, PDK1, SEPTIN6, SCARB2, P4HB, RPL8, PPARA,
FGF2, FGL1, PSME3, PRKDC, EIF4G2, PALM2AKAP2, SERPINH1
